Amikacin Action Pathway (SMP0000253, PW000351)

Organism: Homo sapiens
Category: Metabolite Pathway / Drug Action

Description:
Amikacin is an aminoglycoside antibiotic that inhibits bacterial protein synthesis. Amikacin binds irreversibly to the bacterial 30S ribosomal subunit protein and 16S rRNA and prevents the formation of the initiation complex with messenger RNA. More specifically, amikacin binds four nucleotides of the 16S rRNA and a single amino acid of protein S12. This interferes with the decoding site in the vicinity of nucleotide 1400 in 16S rRNA of the 30S subunit. This region interacts with the wobble base of the anticodon of tRNA. This leads to interference with the initiation complex, misreading of mRNA so that incorrect amino acids are inserted into the polypeptide leading to nonfunctional or toxic peptides, and the breakup of polysomes into nonfunctional monosomes. Aminoglycosides are useful in treating infections from mycobacteria such as, tuberculosis, and aerobic Gram-negative bacteria including, Pseudomonas, Acinetobacter and Enterobacter. Aminoglycosides can also treat Gram-positive bacterial infections but are inferior to other available antibiotics. Aminoglycosides may be used in combination with penicillin type antibiotics. Aminoglycosides are not an effective treatment for anaerobic bacteria, fungi and viruses.

Proteins:
Bacterial Ribosome (rplS, P0A7K6)

Metabolites:
Adenosine monophosphate; Adenosine triphosphate; Amikacin; Pyrophosphate

Reactions:
1. Adenosine triphosphate => Adenosine monophosphate + Pyrophosphate

Regulation:
Inhibition (-): Bacterial Ribosome (rplS) [Cytoplasm]; Amikacin inhibits Bacterial Ribosome; Amikacin [Cytoplasm]

Linked pathways:
Amikacin inhibits Bacterial Ribosome

References:
PMID 27623706, PMID 27252397